CSMD2 (CUB and Sushi multiple domains 2)
Signalling relations curated in SPIKE. Organism: Homo sapiens.

- Interacts with: PLCG1 [PMID 17474147]; SLK [PMID 17474147]; AHSA1 [PMID 17474147]; NCK1 [PMID 17474147]; MTTP [PMID 17474147]